SynGO synapse annotation of Gria4
GO-CAM causal activity model. Organism: Rattus norvegicus.
Rationale: Fig. 5: "Electron micrographs showing immunogold staining for GluR4 in the reticular nucleus" - "Gold particles coding for GluR2/3 and GluR4 exhibited similar overall distributions .... Labeling was concentrated over the postsynaptic density, postsynaptic membranes, and synaptic cleft of a large fraction of asymmetric synapses" - Based on the known transmembrane topology of the protein, the "integral component of ... membrane" term was chosen.. Experimental description: "Male Sprague-Dawley rats (200-350 g), deeply anesthetized with Nembutal (sodium pentibarbitone 60 mg/kg, i.p.),..."

Annotated activities:
1. activity of Gria4 [electron microscopy, immunodetection assay: PMID 11113346]
   occurs in: postsynaptic density membrane (part of glutamatergic synapse (part of dorsal plus ventral thalamus)) [PMID 11113346]

Gene products: Gria4